RHEA:75835: (5S)-hydroperoxy-(6E,8Z)-octadecadienoate + 2 glutathione = (5S)-hydroxy-(6E,8Z)-octadecadienoate + glutathione disulfide + H2O

Left side:
- (5S)-hydroperoxy-(6E,8Z)-octadecadienoate [(5S)-HPODE(1−)]: CHEBI:194451; formula C18H31O4, charge -1; SMILES CCCCCCCCC/C=C\C=C\[C@H](CCCC(=O)[O-])OO
- 2 x glutathione [glutathionate(1−)]: CHEBI:57925; formula C10H16N3O6S, charge -1; SMILES [NH3+][C@@H](CCC(=O)N[C@@H](CS)C(=O)NCC(=O)[O-])C(=O)[O-]
Right side:
- (5S)-hydroxy-(6E,8Z)-octadecadienoate [(5S)-HODE(1−)]: CHEBI:194458; formula C18H31O3, charge -1; SMILES CCCCCCCCC/C=C\C=C\[C@@H](O)CCCC(=O)[O-]
- glutathione disulfide [glutathione disulfide(2−)]: CHEBI:58297; formula C20H30N6O12S2, charge -2; SMILES [NH3+][C@@H](CCC(=O)N[C@@H](CSSC[C@H](NC(=O)CC[C@H]([NH3+])C(=O)[O-])C(=O)NCC(=O)[O-])C(=O)NCC(=O)[O-])C(=O)[O-]
- H2O [water]: CHEBI:15377; formula H2O, charge 0; SMILES O
Reaction SMILES (left to right): CCCCCCCCC/C=C\C=C\[C@H](CCCC(=O)[O-])OO.[NH3+][C@@H](CCC(=O)N[C@@H](CS)C(=O)NCC(=O)[O-])C(=O)[O-].[NH3+][C@@H](CCC(=O)N[C@@H](CS)C(=O)NCC(=O)[O-])C(=O)[O-]>>CCCCCCCCC/C=C\C=C\[C@@H](O)CCCC(=O)[O-].[NH3+][C@@H](CCC(=O)N[C@@H](CSSC[C@H](NC(=O)CC[C@H]([NH3+])C(=O)[O-])C(=O)NCC(=O)[O-])C(=O)NCC(=O)[O-])C(=O)[O-].[H]O[H]
Status: approved, chemically balanced.
Gene Ontology function: GO:0047066 phospholipid-hydroperoxide glutathione peroxidase activity
Specific form of: a hydroperoxy polyunsaturated fatty acid + 2 glutathione = a hydroxy polyunsaturated fatty acid + glutathione disulfide + H2O (RHEA:19057)

Literature: PMID:18287092
